Pathway figure: Angiogenesis Inhibitors and Immunomodulation in Renal Cell Cancers: The Past, Present, and Future
Paper: Angiogenesis Inhibitors and Immunomodulation in Renal Cell Cancers: The Past, Present, and Future. Lawrence Kasherman, et al. Cancers (Basel). 2022 Mar;14(6):1406. PMC8946206, F2
Possible Homo sapiens genes, matched automatically to the figure's text: MTOR, EGF, EGFR, PDGFB

Caption: Schematic diagram of tumor environment in renal cell carcinoma with currently available therapeutic drug targets. Created with Biorender.com. (a) Intratumoral cell hypoxia leads to PI3K pathway pVHL activation, leading to HIF accumulation and altered cellular transcription, with downstream effects including angiogenesis factor production. (b) Various receptors and pro-angiogenic factors that interact with endothelial cells. (c) Immune checkpoints on regulatory T cells such as PD-1 and CTLA-4 are integral to the anti-tumor response, and their inhibition allows T cells to activate and cause cell death.
